# References for The Bacterial Csx28 Pore-forming (Csx28) Family (TC 1.A.133)

VanderWal, A.R., J.U. Park, B. Polevoda, J.K. Nicosia, A.M. Molina Vargas, E.H. Kellogg, and M.R. O'Connell. (2023). Csx28 is a membrane pore that enhances CRISPR-Cas13b-dependent antiphage defense. Science 380: 410-415.